ZNF32 (zinc finger protein 32)
Signalling relations curated in SPIKE. Organism: Homo sapiens.

Interacts with: GRB2 [PMID 17474147]